Organism: Cereibacter sphaeroides (strain ATCC 17025 / ATH 2.4.3) (Rhodobacter sphaeroides)

Member: Fructose-1,6-bisphosphatase class 1 1, gene fbp1 (Rsph17025_2715), UniProt A4WW38, EC 3.1.3.11
  beta-D-fructose 1,6-bisphosphate + H2O = beta-D-fructose 6-phosphate + phosphate [RHEA:11064]
  Cofactors: Mg(2+)
  Location: Cytoplasm
  Evidence for the pathway: by sequence model
Member: Fructose-1,6-bisphosphatase class 1 2, gene fbp2 (Rsph17025_4015), UniProt A4WZQ4, EC 3.1.3.11
  beta-D-fructose 1,6-bisphosphate + H2O = beta-D-fructose 6-phosphate + phosphate [RHEA:11064]
  Cofactors: Mg(2+)
  Location: Cytoplasm
  Evidence for the pathway: by sequence model

Pathway: Calvin cycle (carbohydrate biosynthesis) in Cereibacter sphaeroides (strain ATCC 17025 / ATH 2.4.3) (Rhodobacter sphaeroides).
